OTX2
Type: protein
Organism: Homo sapiens
Identifier: P32243
Protein name: Homeobox protein OTX2

Curated causal relations that act on it:
LHX1 (LIM/homeobox protein Lhx1) up-regulates the activity of OTX2 by binding.
  Evidence (PMID 10623575; Homo sapiens, HeLa cell): Here we show that OTX2 directly associates with LIM1 and HNF-3beta. The luciferase assay with the P3C sequence, a specific DNA binding sequence for paired-class homeobox genes, has demonstrated that LIM1 enhances, but HNF-3beta represses, OTX2-directed gene expression.

SOX9 (Transcription factor SOX-9) up-regulates the activity of OTX2 by binding.
  Evidence (PMID 20530484; Mus musculus): BEST1 promoter activity was increased by SOX9 overexpression and decreased by siRNA-mediated SOX9 knockdown. SOX9 physically interacted with MITF and OTX2 and orchestrated synergistic activation of the BEST1 promoter with the paired SOX site playing essential roles.

HOXB1 (Homeobox protein Hox-B1) increases the expression of OTX2 by transcriptional regulation.
  Evidence (PMID 9556594; Homo sapiens, NT2/D1 cell): Transactivation of the mouse OTX2 Luc constructs by the human HOXB1, HOXB2, and HOXB3 proteins.   Likewise, the construct pOTX2LucΔ−710 showed an 8-, 12-, and 6-fold increase in transcriptional activity if co-transfected with pSG-HOXB1, -HOXB2, and -HOXB3, respectively

HOXB2 (Homeobox protein Hox-B2) increases the expression of OTX2 by transcriptional regulation.
  Evidence (PMID 9556594; Homo sapiens, NT2/D1 cell): Transactivation of the mouse OTX2 Luc constructs by the human HOXB1, HOXB2, and HOXB3 proteins.   Likewise, the construct pOTX2LucΔ−710 showed an 8-, 12-, and 6-fold increase in transcriptional activity if co-transfected with pSG-HOXB1, -HOXB2, and -HOXB3, respectively

HOXB3 (Homeobox protein Hox-B3) increases the expression of OTX2 by transcriptional regulation.
  Evidence (PMID 9556594; Homo sapiens, NT2/D1 cell): Transactivation of the mouse OTX2 Luc constructs by the human HOXB1, HOXB2, and HOXB3 proteins.   Likewise, the construct pOTX2LucΔ−710 showed an 8-, 12-, and 6-fold increase in transcriptional activity if co-transfected with pSG-HOXB1, -HOXB2, and -HOXB3, respectively

SOX17/POU5F1 (complex: POU5F1, SOX17) increases the expression of OTX2 by transcriptional regulation.
  Evidence (PMID 31583686): Both SOX2 and SOX17 are able to partner with OCT4 and, as a consequence, recognize and bind specific binding motifs.6, 7 In human and mouse ESCs, SOX2/OCT4 bind to canonical motifs (CTTTGTCATGCAAAT-like), which are composite SOX (CATTGTC-like) and OCT (ATGCAAAT-like) motifs This way SOX17 and SOX2 regulate a common set of pluripotency and GC-related genes (PRDM14, DPPA4, TDGF1, NANOG, LIN28A, TRIM71, OTX2, PIM2) (Fig. 6). Additionally, in TCam-2 cells SOX17 binds to compressed motifs or SOX motifs (not bound by SOX2 in ECs), thereby regulating the PGC specifiers PRDM1 and TFAP2C, the GC-related genes NANOS3 and BMP7 and the cancer-related genes MYC and IGF1 (Fig. 6). In 2102EP cells, SOX2 further binds canonical elements or SOX motifs (not bound by SOX17 in TCam-2), regulating additional pluripotency genes (GDF3, LEFTY2, SALL4, SOX2 and POU5F1) (Fig. 6).

SOX2/POU5F1 (complex: SOX2, POU5F1) increases the expression of OTX2 by transcriptional regulation.
  Evidence (PMID 31583686): Both SOX2 and SOX17 are able to partner with OCT4 and, as a consequence, recognize and bind specific binding motifs.6, 7 In human and mouse ESCs, SOX2/OCT4 bind to canonical motifs (CTTTGTCATGCAAAT-like), which are composite SOX (CATTGTC-like) and OCT (ATGCAAAT-like) motifs This way SOX17 and SOX2 regulate a common set of pluripotency and GC-related genes (PRDM14, DPPA4, TDGF1, NANOG, LIN28A, TRIM71, OTX2, PIM2) (Fig. 6). Additionally, in TCam-2 cells SOX17 binds to compressed motifs or SOX motifs (not bound by SOX2 in ECs), thereby regulating the PGC specifiers PRDM1 and TFAP2C, the GC-related genes NANOS3 and BMP7 and the cancer-related genes MYC and IGF1 (Fig. 6). In 2102EP cells, SOX2 further binds canonical elements or SOX motifs (not bound by SOX17 in TCam-2), regulating additional pluripotency genes (GDF3, LEFTY2, SALL4, SOX2 and POU5F1) (Fig. 6).

FOXA2 (Hepatocyte nuclear factor 3-beta) down-regulates the activity of OTX2 by binding.
  Evidence (PMID 10623575; Homo sapiens, HeLa cell): Here we show that OTX2 directly associates with LIM1 and HNF-3beta. The luciferase assay with the P3C sequence, a specific DNA binding sequence for paired-class homeobox genes, has demonstrated that LIM1 enhances, but HNF-3beta represses, OTX2-directed gene expression.